Organism: Escherichia coli O9:H4 (strain HS)

Sub-pathway: dTMP from thymine
Step 1 of 2: Thymidine phosphorylase, gene deoA (EcHS_A4617), UniProt A8A8B1, EC 2.4.2.4
  thymidine + phosphate = 2-deoxy-alpha-D-ribose 1-phosphate + thymine [RHEA:16037]
  Evidence for the pathway: by sequence model

Pathway: dTMP biosynthesis via salvage pathway (pyrimidine metabolism) in Escherichia coli O9:H4 (strain HS).
